# TCF4 (transcription factor 4)

Organism: Homo sapiens
Source: PhosphoSitePlus regulatory sites

Modified sites with a known effect (1):
- S56 phosphorylation: NVEDRSSsGSWGNGG | function: molecular association, regulation | process: transcription, induced | protein binding: CTNNG (disrupted) | PMID 11711551

Protein type: DNA-binding; Transcription factor
UniProt: P15884
